Alpha-1,6-mannosyl-glycoprotein 2-beta-N-acetylglucosaminyltransferase (gene MGAT2, UniProt Q10469, HMDBP01609, locus 14q21); also called Beta-1,2-N-acetylglucosaminyltransferase II, GNT-II, GlcNAc-T II, Mannoside acetylglucosaminyltransferase 2, N-glycosyl-oligosaccharide-glycoprotein N-acetylglucosaminyltransferase II

Organism: Homo sapiens
Type: enzyme
EC: 2.4.1.143
Location: Golgi apparatus membrane; Single-pass type II membrane protein
General function: Involved in alpha-1,6-mannosylglycoprotein 2-beta-N-acetylglucosaminyltransferase activity
Specific function: Catalyzes an essential step in the conversion of oligo-mannose to complex N-glycans.
Domains: MGAT2 (PF05060)

Reactions:
Uridine diphosphate-N-acetylglucosamine + 6-(alpha-D-mannosyl)-beta-D-mannosyl-R = Uridine 5'-diphosphate + 6-(2-(N-acetyl-beta-D-glucosaminyl)-alpha-D-mannosyl)-beta-D-mannosyl-R (experimental data)
UDP-N-acetyl-D-glucosamine+ = UDP+ (experimental data; R05985)

Associated metabolites:
Uridine diphosphate-N-acetylglucosamine; Uridine 5'-diphosphate

Pathways:
N-Glycan biosynthesis (map00510); protein glycosylation

Gene Ontology:
Biological process: post-translational protein modification; protein N-linked glycosylation via asparagine; oligosaccharide metabolic process; oligosaccharide biosynthetic process
Cellular component: integral to membrane; Golgi stack; Golgi membrane
Component: integral to membrane; golgi stack; golgi apparatus part; intrinsic to membrane; membrane part; cell part; intracellular part; cytoplasmic part
Function: acetylglucosaminyltransferase activity; alpha-1,6-mannosylglycoprotein 2-beta-n-acetylglucosaminyltransferase activity; transferase activity, transferring glycosyl groups; transferase activity; udp-glycosyltransferase activity; catalytic activity
Molecular function: alpha-1,6-mannosylglycoprotein 2-beta-N-acetylglucosaminyltransferase activity
Process: carbohydrate metabolic process; metabolic process; primary metabolic process; oligosaccharide biosynthetic process; oligosaccharide metabolic process

References:
PMID 14702039, PMID 15489334, PMID 7635144, PMID 8808595, PMID 11228641